NEK6 (Homo sapiens): relations recorded in PhosphoSitePlus

NEK6 controls phosphorylation of ACD [PMID 27396482]; BSG [PMID 28684116, 31016558]; CDK7 [PMID 12023960, 17192257, 21712546, 22617229]; DDR1 [PMID 12023960]; EML4 [PMID 16890222, 18220336, 18669648, 19276368, 19651622, 19691289 and 29 more]; ERCC2 [PMID 35977011]; GRIN1 [PMID 12023960]; HSPA1A [PMID 21712546, 23911959, 25940345, 30108182]; KIF11 [PMID 20860994, 21642957, 21712546, 23186163, 23312004, 23749302 and 7 more]; KIF20A [PMID 16565220, 19691289, 20860994, 21712546, 23186163, 23749302 and 4 more]; NUP98 [PMID 12589057, 21335236]; PSMD2 [PMID 17323924, 19413330, 19664995, 19690332, 20068231, 21044959 and 15 more]; RBL2 [PMID 12023960]; RPS6KB1 [PMID 7489717, 7545671, 9218810, 9271440, 9722592, 10601311 and 279 more]; SGK1 [PMID 9764820, 10191262, 11096081, 11832334, 11956329, 12023960 and 17 more]; STAT3 [PMID 7543024, 8626374, 9305919, 9724754, 10521505, 10542198 and 458 more].
NEK6 has its phosphorylation controlled by NEK9 [PMID 12840024, 18452278, 18691976, 19369195, 19690332, 20071362 and 10 more].
NEK6 has its state changed by NEK9 [PMID 12840024, 18452278, 18691976, 19369195, 19690332, 19941817 and 11 more].